EGFR (Homo sapiens): relations recorded in Comparative Toxicogenomics Database
Gene-to-gene relations here were derived automatically, often by joining two papers through a shared chemical. They need not mean that one gene acts on the other.

EGFR catalyses a step that follows the step catalysed by ACE [PMID 14738173, 16213893]; ADRB2 [PMID 16213893, 17369603]; ANXA1 [PMID 16213893, 21777521]; CAT [PMID 10899936, 16213893]; DUSP1 [PMID 16213893, 21911040]; EGF [PMID 16213893, 17805209]; FGF20 [PMID 12360478, 16213893]; GSTM2 [PMID 10905636, 16213893]; GSTM3 [PMID 10905636, 16213893]; HIF1A [PMID 16213893, 20042640]; HMOX1 [PMID 16213893, 19428335, 22155307]; HPGD [PMID 16213893, 19584167]; IL10 [PMID 7582491, 12548226, 16213893]; IL1A [PMID 8218930, 15167967, 16213893, 21513769]; IL1B [PMID 1515551, 7582491, 9266823, 11229466, 11854442, 12512699 and 25 more]; NOS2 [PMID 16213893, 21147091]; PDGFA [PMID 16213893, 19201774]; PLD1 [PMID 16213893, 17640750]; PLD2 [PMID 16213893, 17640750]; PTGES [PMID 16213893, 17369862, 19428335, 20042640]; PTGES2 [PMID 16213893]; PTGS1 [PMID 10231640, 10718109, 14508638, 16213893, 16894348, 17084486 and 1 more]; PTGS2 [PMID 7575673, 8621535, 8662662, 9266823, 9705326, 10231640 and 54 more]; SIRT1 [PMID 16213893, 20844277, 23257246]; SOD2 [PMID 14514642, 16213893].
EGFR catalyses a step that follows the step catalysed by TNF [PMID 1515551, 1993070, 9576062, 12743569, 15489888, 16213893 and 9 more]; VEGFA [PMID 16213893, 21681689].
EGFR changes the state of AKT1 [PMID 1374684, 1381348, 2466336, 2833705, 7543144, 7624799 and 120 more]; APP [PMID 17405930, 19625624]; AR [PMID 24555532]; BID [PMID 19625624, 23041229]; CASP3 [PMID 19625624, 20138251, 20593179, 23041229, 27639429]; CASP9 [PMID 19625624, 23041229]; CDH1 [PMID 7962096, 8081883, 14517306, 18316596, 31773452]; CXCL8 [PMID 24555532]; EGF [PMID 31773452]; ERBB2 [PMID 14660651, 18655187, 19625624, 25081058]; HSP90AA1 [PMID 18655187, 19625624]; JUN [PMID 14674888]; MAPK1 [PMID 11309286, 16908449, 22457794, 25744307, 26006730, 26385184]; MAPK3 [PMID 11309286, 16908449, 22457794, 25744307, 26006730, 26385184]; MMP1 [PMID 17656145]; PARP1 [PMID 19625624, 25246272]; PCNA [PMID 17115032, 22692198, 23312004, 25825764, 25907674, 28102297 and 1 more]; PTK2 [PMID 10806474, 15090535, 16239258, 16835357, 19369195, 19625624 and 9 more]; PTPN3 [PMID 28739874]; SRC [PMID 7513258, 10397732, 10675331, 11136732, 11257116, 11532961 and 16 more]; STAT3 [PMID 7680434, 7741752, 8071311, 8140422, 8378774, 8378775 and 9 more]; TGFA [PMID 24555532, 31773452].
EGFR controls expression of ATG5 [PMID 14674888]; BIRC5 [PMID 36807944]; CCL5 [PMID 16908450]; CCND1 [PMID 31773452]; CDH1 [PMID 31773452]; CDKN1A [PMID 15734884]; CFTR [PMID 14674888]; CSF2 [PMID 16908450]; CXCL8 [PMID 16197369, 16289596, 16687414, 16908450]; FOXG1; IL6 [PMID 31773452]; MIR21 [PMID 25969534]; MMP9 [PMID 26514923]; MUC5AC [PMID 15531749]; MYC [PMID 26455392]; NDRG1 [PMID 31773452]; PCNA [PMID 31773452]; PLA2G4A [PMID 20850495]; PTGS2 [PMID 17093206, 31773452]; RAD50 [PMID 21787763]; SIAH2 [PMID 18629630]; SOD2 [PMID 19133285]; SOX9; SQSTM1 [PMID 27639429].
EGFR has its expression controlled by ARSB; BBC3 [PMID 35022897]; CREBBP [PMID 21080969]; EGF; ESR1 [PMID 19347870]; ESR2 [PMID 19347870]; FN1 [PMID 18346929]; HSPA1A [PMID 22493441]; IGF1R [PMID 23094148]; ILK [PMID 21823616]; MIR184 [PMID 35690295]; MUC1; NCOA1 [PMID 21080969]; NOG [PMID 27188386]; RECK [PMID 26026961]; RHPN1-AS1; SQSTM1 [PMID 30237564]; TNF; TNFSF10 [PMID 21252285]; TP53 [PMID 8887630, 17982676]; UGT1A10 [PMID 24784839]; UGT1A9 [PMID 24784839].
EGFR has its state changed by ABCC1 [PMID 12018890, 23052202, 30237564]; ABCC10 [PMID 19841739, 20726858]; ABCG2 [PMID 31468104, 37660740]; ADIPOQ [PMID 19081562, 31468104]; ADRB1; AHR [PMID 19536146]; AKR1C3 [PMID 19010312, 20036328, 31468104]; AQP7 [PMID 11972053, 32406909]; AQP9 [PMID 11972053, 15336539, 16968895, 19100828, 19341753, 23563754 and 3 more]; AR [PMID 20729295]; AREG [PMID 1688559, 2022652, 2543678, 8845374, 14560030, 21185374 and 4 more]; AS3MT [PMID 28537708, 32406909]; BMP15 [PMID 22366471, 31468104]; BMP2 [PMID 23313114, 31468104]; CAT [PMID 16908449]; CGA [PMID 19501113, 20378682, 22451503, 31468104]; CGB3 [PMID 8263139, 18191855, 19368227, 20130263, 22429990, 22461451 and 2 more]; CGB5 [PMID 8263139, 18191855, 19368227, 20130263, 22429990, 22461451 and 2 more]; CGB8 [PMID 8263139, 18191855, 19368227, 20130263, 22429990, 22461451 and 2 more]; COMT [PMID 15288375, 31468104]; CSF3 [PMID 22940758, 30237564]; CTSL [PMID 23968587, 32406909]; CXCL8; CYP19A1 [PMID 9435150, 16024248, 16030167, 16054388, 16569475, 21259292 and 4 more]; CYP1A1 [PMID 19666078, 31374317, 31468104, 38230788].
EGFR has its state changed by CYP1A2 [PMID 19666078, 38230788]; CYP1B1 [PMID 19666078, 38230788]; CYP2C19 [PMID 9714305, 31468104]; CYP2E1 [PMID 22222162]; EGF [PMID 1688559, 1706616, 2022652, 2543678, 7478576, 7556068 and 40 more]; ELANE; ESR1 [PMID 16061840, 30615907, 31468104, 31689473]; ESRRA [PMID 20351196, 31468104]; FGF8 [PMID 31468104]; FGF9 [PMID 22798350, 31468104]; FN1 [PMID 18346929]; FSHB [PMID 8263139, 17028438, 18535249, 19081562, 19501113, 22067323 and 12 more]; GCLC [PMID 31468104]; GDF9 [PMID 22366471, 31468104]; GNA13 [PMID 23127547]; GPER1 [PMID 31468104]; GRP; GSTO1 [PMID 16930657, 32406909]; HBEGF [PMID 1688559, 1706616, 2022652, 2543678, 7478576, 7556068 and 33 more]; HSD17B1 [PMID 16054388, 18855374, 31468104]; HSD17B12 [PMID 16166196, 17280614, 17641292, 31468104]; HSD17B2 [PMID 16054388, 31468104]; HSD17B4 [PMID 16054388, 31468104]; HSD17B7 [PMID 16054388, 31468104]; IFNG.
EGFR has its state changed by IGF1 [PMID 17656051, 19081562, 21239528, 21315524, 22798350, 23152920 and 2 more]; IGF2 [PMID 24055520, 31468104]; IL1B; ITGA2 [PMID 18346929]; ITGA5 [PMID 18346929]; LHB [PMID 8263139, 19394185, 23433069, 31468104]; LRIG1 [PMID 8639530, 21431282]; MAPK12 [PMID 28739874]; MIR3663 [PMID 33838155]; MT1A [PMID 22995156, 31468104]; MT2A [PMID 20303360, 21328412, 31468104]; MUC1 [PMID 22457794, 25053108]; NAMPT [PMID 23315983, 31468104]; NCF2 [PMID 22532027]; NOTCH1 [PMID 25118938]; NTS; PNP [PMID 12928150, 19248796, 32406909]; PRL [PMID 2943108, 12650681, 31468104]; PTGS2 [PMID 18346929, 21205633]; S1PR2 [PMID 26518876]; SLC11A2 [PMID 12388109, 22562489, 28904291, 31468104]; SLC29A1 [PMID 16868479, 17695509, 18383843, 18992248, 20726858]; SLC2A1 [PMID 17064664, 30237564]; SLC31A1 [PMID 20726858, 25594011]; SLC39A14 [PMID 28904291, 31468104].
EGFR has its state changed by SLC39A8 [PMID 22345571, 26102734, 31468104, 34822840]; SLC47A1 [PMID 27871888, 31468104]; SLC47A2 [PMID 27871888, 31468104]; SLCO1B1 [PMID 16479312, 32406909]; SOD1 [PMID 16908449]; SRC [PMID 1314835, 1537335, 1688559, 2022651, 2022652, 2543678 and 261 more]; SULT1E1 [PMID 31468104]; TGFA [PMID 1688559, 2022652, 2543678, 8845374, 14560030, 21266357 and 4 more]; TGFB1 [PMID 18635743, 31468104]; TNF [PMID 16030167, 22345571, 31468104]; TRPM7 [PMID 31468104, 32080757]; TRPV3 [PMID 32535744]; TRPV5 [PMID 23968883, 31468104]; TRPV6 [PMID 21146870, 23968883, 31468104].
EGFR is affected by (+)-Tetrandrine [PMID 30549224]; (-)-epigallocatechin 3-gallate [PMID 17616711, 18371987, 22079256, 24508477, 35218280]; (20R)-protopanaxadiol [PMID 31805304]; (20S)-ginsenoside Rg3 [PMID 25824408]; (S)-naringenin [PMID 25866363, 36235125]; 1,1,1-trichloro-2,2-bis(4-hydroxyphenyl)ethane [PMID 28426875]; 1,2,5,6,9,10-hexabromocyclododecane [PMID 26718265]; 1,2-naphthoquinone [PMID 24067727, 33814511]; 1,4-benzoquinone [PMID 33814511]; 1,4-naphthoquinone [PMID 33814511]; 1-chloro-2,4-dinitrobenzene; 17beta-estradiol [PMID 15802018, 17622325, 18692832, 19347870, 19619570, 20005069 and 8 more]; 17beta-hydroxy-5alpha-androstan-3-one [PMID 29581250]; 2,2',4,4',5,5'-hexachlorobiphenyl [PMID 19632255, 29329451]; 2,2',4,4'-Tetrabromodiphenyl ether [PMID 31675489]; 2,3,7,8-tetrachlorodibenzodioxine [PMID 1336723, 2033054, 2305375, 6309801, 8430419, 8470122 and 13 more]; 2-(2-amino-3-methoxyphenyl)chromen-4-one [PMID 19749156]; 2-methoxy-17beta-estradiol [PMID 30779072]; 3,3',4,4',5-pentachlorobiphenyl [PMID 29329451]; 3,3',5,5'-tetrabromobisphenol A [PMID 26718265]; 4,4'-sulfonyldiphenol [PMID 31601247, 31945527, 33605785, 34186270]; 4-(N-nitrosomethylamino)-1-(3-pyridyl)butan-1-one [PMID 16671086]; 4-hydroxyphenyl retinamide [PMID 16570282]; 4-tert-octylphenol [PMID 32466334]; 5-aza-2'-deoxycytidine [PMID 19151715].
EGFR is affected by 5-chloro-7-iodoquinolin-8-ol [PMID 18346929]; 5-fluorouracil [PMID 15737843, 17918158, 17982676, 18794807]; 8-Br-cAMP [PMID 22079614]; 9,10-phenanthroquinone [PMID 32493877]; 9-cis-retinoic acid [PMID 15982314]; AH23848 [PMID 19407222]; AICA ribonucleotide [PMID 19625624]; AM-251 [PMID 27423937]; ATP [PMID 26104857]; Arsenic [PMID 17453740, 19945496, 31739468, 36861143]; Arsenic Trioxide [PMID 15961274, 20435036, 22521957, 22532027, 23029451, 23548265 and 3 more]; Atropine [PMID 17390078]; Butylbenzyl phthalate [PMID 22552774]; CEDRELONE [PMID 31857088]; Cinobufagin [PMID 34619160]; Copper [PMID 18346929, 20931265, 20971185, 30911355]; Cryptotanshinone [PMID 30208247]; Dasatinib [PMID 19398150, 20664932]; Delta(9)-tetrahydrocannabinol [PMID 29691375, 32049991]; Diallyl sulfide [PMID 34724321]; Didecyldimethylammonium [PMID 32763356]; FREE Fe [PMID 31739468]; GW 9662 [PMID 31075703]; Glyphosate [PMID 31295307]; Goe 6976 [PMID 15723263].
EGFR is affected by Gold [PMID 27634460]; ICI-164384 [PMID 18629630]; Iron [PMID 31739468]; JTE-013 [PMID 26518876]; KN-93 [PMID 32535744]; L-ascorbic acid [PMID 21919647]; LY294002 [PMID 15177934]; Lactic Acid [PMID 30851411]; N(alpha)-methyl-L-tryptophan [PMID 31054353]; N-[2-(4-bromocinnamylamino)ethyl]isoquinoline-5-sulfonamide [PMID 22493441]; N-acetyl-L-cysteine [PMID 10640773, 14660655, 26514923]; N-acetylcysteamine [PMID 20058253]; N-benzyloxycarbonyl-L-leucyl-L-leucyl-L-leucinal [PMID 17146438, 20332299, 22457794, 28711525]; N-methyl-N'-nitro-N-nitrosoguanidine [PMID 15708576]; N-methylnicotinate [PMID 33148531]; Nicotine [PMID 14569062]; PD 168393 [PMID 16413505, 21967610, 23527233]; PP2 [PMID 12915106, 14569062, 14737115, 15980035, 17028263, 18346929 and 6 more]; Phytolaccoside E [PMID 36460195]; Resveratrol [PMID 15802018, 16343977, 20729295, 21967610, 23127547, 23525482 and 5 more]; Rosiglitazone [PMID 18507034]; S-(1,2-dichlorovinyl)-L-cysteine [PMID 35811015]; SR11302 [PMID 29794138]; SU6656 [PMID 15504454]; Selenium [PMID 17390030].
EGFR is affected by Terfenadine [PMID 19289568]; Tetrachlorobisphenol A [PMID 33582643, 36190352]; Thiocarbamates [PMID 20209498]; Tubeimoside II [PMID 33412154]; U-73122 [PMID 15177934]; U0126 [PMID 15177934, 24758408, 26455392]; Vitamin E [PMID 19244175]; Zinc deficiency [PMID 11983694, 12915106, 12972402, 15980035, 16410015]; acetylsalicylic acid [PMID 15456535]; acrolein [PMID 11329622, 15531749, 20153347, 20359552, 32699268]; acrylamide [PMID 10753475, 11462982, 24508477]; acteoside [PMID 21756928, 21967610]; afatinib [PMID 21322567, 22242139, 28787001]; all-trans-4-oxoretinoic acid [PMID 15982314]; all-trans-retinoic acid [PMID 15970678, 15982314, 16473924, 16604517, 21934132, 34742744]; alpha-naphthoflavone [PMID 17934341]; alpha-pinene [PMID 32699268]; alprenolol [PMID 18787115]; aluminium oxide [PMID 19464052]; alvespimycin [PMID 37586545]; amiodarone [PMID 26515726]; amosite asbestos [PMID 15626777]; anthra[1,9-cd]pyrazol-6(2H)-one [PMID 15923621, 18332871]; antimonite [PMID 17400267]; antineoplastic agent [PMID 23125191].
EGFR is affected by apocynin [PMID 26514923]; aristolochic acid A [PMID 33212167]; arsenic acid [PMID 14674888]; arsenite(3-) [PMID 14674888, 17400267, 23974009, 31773452, 32406909]; atenolol [PMID 16671086]; atrazine [PMID 22378314, 29329451]; avobenzone [PMID 31016361]; bafilomycin A1 [PMID 30237564]; baicalein [PMID 25625231, 33838155, 38230788]; baicalin [PMID 25625231]; benzamide [PMID 15186837]; benzamidine [PMID 15186837]; benzo[a]pyrene [PMID 19181443, 27901495, 34015484]; benzo[a]pyrene diol epoxide I [PMID 19150397, 22457794]; benzo[b]fluoranthene [PMID 21776270]; berberine [PMID 33325633]; betulin [PMID 27447558]; betulinic acid [PMID 16077934, 30136359]; bicalutamide [PMID 29383186]; bis(2-ethylhexyl) phthalate [PMID 31163220]; bisdemethoxycurcumin [PMID 35735092]; bisphenol A [PMID 20678512, 25181051, 26063408, 28426875, 29275510, 29383186 and 14 more]; butane-2,3-dione [PMID 30851105]; butylated hydroxyanisole [PMID 17028263]; cadmium atom [PMID 25343777, 26514923, 31468104].
EGFR is affected by cadmium dichloride [PMID 18560533, 19233221, 21605009, 23948867, 25118938, 26385184 and 3 more]; calcitriol [PMID 21592394]; calcium silicate [PMID 21762757]; canertinib [PMID 1688559, 1706616, 2022652, 2543678, 7478576, 7556068 and 24 more]; cannabidiol [PMID 31250491, 32049991, 32992648]; cannabinoid [PMID 31250491]; capsaicin [PMID 14521749, 19855437, 20619260, 20660715, 21462327]; carvacrol [PMID 32535744]; carvedilol [PMID 18787115]; celastrol [PMID 17010675, 20007406]; chelator [PMID 30911355]; chloroquine [PMID 20056314, 20332299, 22457794]; chlorothalonil [PMID 28426875]; chlorpyrifos [PMID 26514924]; chromium(6+) [PMID 18053681, 19616015]; chrysin [PMID 25625231]; ciglitazone [PMID 21080969]; cimetidine [PMID 17295779]; cisplatin [PMID 15737843, 20726858, 21252285, 21431282, 27514524]; clofibrate [PMID 2404574, 21080969]; cobalt dichloride [PMID 19376846]; cocaine [PMID 18000554]; copper(II) sulfate [PMID 10564177]; coumarin [PMID 35688186]; crocidolite asbestos [PMID 10516208, 14737115, 15520183, 15626777, 16908449, 21570478 and 3 more].
EGFR is affected by curcumin [PMID 10851300, 15129424, 15486348, 17372590, 17918158, 18214481 and 5 more]; cycloheximide [PMID 15228094, 30237564]; cyclosporin A [PMID 20106945]; cytochalasin B [PMID 15626777]; cytochalasin D [PMID 15626777]; daidzein [PMID 19347870]; deguelin [PMID 19139008]; delphinidin [PMID 18618485]; deoxycholic acid [PMID 14747693, 16213893, 22223758]; deoxynivalenol [PMID 33890134]; desferrioxamine B [PMID 15626777, 35690295]; dexamethasone [PMID 10807665]; diallyl trisulfide [PMID 23754639]; dibenziodolium [PMID 26514923]; dibutyl phthalate [PMID 22552774]; dicrotophos [PMID 28302478]; dihydromyricetin [PMID 36807944]; dioxygen [PMID 32992648]; dobutamine [PMID 18787115]; dorsomorphin [PMID 27188386]; doxorubicin [PMID 17974986, 25896364, 29803840, 30031762, 35218280]; erlotinib hydrochloride [PMID 12907618, 16891461, 18980991, 19168569, 21080748, 21613822 and 17 more]; ethanol [PMID 22222162]; etoposide [PMID 15228094]; everolimus [PMID 28711525].
EGFR is affected by fisetin [PMID 31606474]; fulvestrant [PMID 22552774, 29383186, 31601247]; galangin [PMID 25625231]; galaxolide [PMID 34687775]; gallic acid [PMID 27087131, 27634460]; gedunin [PMID 17010675]; gefitinib [PMID 12906920, 13680161, 14639003, 14679152, 14747693, 15202007 and 42 more]; geldanamycin [PMID 20007406, 37586545]; gemcitabine [PMID 17146438, 20103597, 20726858]; genistein [PMID 11880592, 15257099, 19347870]; glutathione [PMID 14660655]; gold molecular entity [PMID 20209498]; heparin [PMID 16475731, 16556679]; hexachlorobenzene [PMID 1688559, 1706616, 2022652, 2543678, 7478576, 7556068 and 25 more]; hexadecanoic acid [PMID 30547786]; hydrogen peroxide [PMID 10640773, 21179406, 33412154]; hyperforin [PMID 32485087]; hypochlorous acid [PMID 18156441]; icariside II [PMID 25119583]; indole-3-methanol [PMID 18025290]; irinotecan [PMID 15723263]; isoprenaline [PMID 18787115]; isoquercitrin [PMID 26109002]; isotretinoin [PMID 15982314]; isovitexin 8-C-beta-glucoside [PMID 21803027].
EGFR is affected by ivermectin [PMID 32959892]; ketoconazole [PMID 23125191]; lansoprazole [PMID 9881512]; lapatinib [PMID 15665275, 16091755, 17192538, 19509167, 20549698, 21794976 and 1 more]; lead diacetate [PMID 19133285]; lead nitrate [PMID 20850495]; leflunomide [PMID 28988120, 30364229]; linalool [PMID 19922762]; lipopolysaccharide [PMID 35811015]; lithium chloride [PMID 22493441]; lovastatin [PMID 12942316, 19760159]; luteolin [PMID 10556937, 12168845, 15135307, 22926442]; lysophosphatidic acid [PMID 23127547]; magnesium dichloride [PMID 2354210]; manganese(II) chloride [PMID 2354210]; melittin [PMID 22613720]; mercury dichloride [PMID 10901180, 37172713]; methoxychlor [PMID 28426875]; methylarsonous acid [PMID 17093206, 19945496, 20886546]; methylmercury chloride [PMID 28001369, 28958600]; microcystin-LR [PMID 29518473]; mifepristone [PMID 10807665]; myo-inositol hexakisphosphate [PMID 15626777]; naringin [PMID 22766066]; neocuproine [PMID 18346929].
EGFR is affected by neratinib [PMID 21322567, 22242139]; nevirapine [PMID 19152342]; nickel dichloride [PMID 26026961]; niclosamide [PMID 28284560, 28426875, 30779072]; oleic acid [PMID 27447558, 30547786]; omipalisib [PMID 36125241]; oridonin [PMID 31594861]; osimertinib [PMID 28237877, 30145802, 30623574, 30993382, 35970427, 36807944]; ouabain [PMID 28795476]; oxaliplatin [PMID 13680161, 16243822]; ozone [PMID 19536146, 25303742, 26464147, 32699268, 32992648]; p-chloromercuribenzoic acid [PMID 26272509, 27188386]; paclitaxel [PMID 16211241, 16413505, 18058816, 20726858]; pamidronate [PMID 32337366]; paracetamol [PMID 21420995, 24126418, 28123000, 29067470, 33387578]; parathion [PMID 17390078, 17622325]; pesticide [PMID 28396702]; phenobarbital [PMID 25625231, 30364229]; phenylmercury acetate [PMID 26272509, 27188386]; phloretin [PMID 34896434]; phorbol 13-acetate 12-myristate [PMID 19447859, 25866363]; phosphoramidon [PMID 15177934]; pirfenidone [PMID 28739874]; piroxicam [PMID 21858171]; platycodin D [PMID 23867902, 27897231, 28711525].
EGFR is affected by polycyclic arene [PMID 24910982]; ponatinib [PMID 19878872]; potassium chromate [PMID 22079256]; primaquine [PMID 23125191]; progesterone [PMID 16175315, 18692832]; propofol [PMID 24784839]; propranolol [PMID 18787115]; prostaglandin E2 [PMID 17805209, 30208247]; protein kinase inhibitor [PMID 25303742]; protoporphyrin [PMID 23624237]; pterostilbene [PMID 19447859]; pyocyanine [PMID 24015256]; pyrrolidine dithiocarbamate [PMID 18346929]; quercetin [PMID 10556937, 12168845, 15135307, 18618485, 21308698, 21756928 and 3 more]; quinazolines [PMID 10753475, 21075094]; quinolin-8-ol [PMID 18346929]; raloxifene hydrochloride [PMID 18371987, 23842642]; romidepsin [PMID 15014036]; rottlerin [PMID 15177934, 15723263]; ruthenium atom [PMID 34896434]; rutin [PMID 21967610]; selenomethionine [PMID 17205524]; sepantronium [PMID 28787001]; sertraline [PMID 24865413]; silicon dioxide [PMID 21540303, 23221170, 24844442, 25895662, 28425640].
EGFR is affected by silver molecular entity [PMID 29703973]; sirolimus; sodium arsenite [PMID 9710602, 9846968, 10564177, 11723127, 11943669, 12016162 and 16 more]; sorafenib [PMID 26409325]; sotorasib [PMID 31666701]; sphingosine 1-phosphate [PMID 26518876]; staurosporine [PMID 15177934]; stilbenoid [PMID 25063218]; succimer [PMID 26378955]; sulfasalazine [PMID 20007406]; sulindac sulfide [PMID 20332299]; sulindac sulfone [PMID 20332299]; sunitinib [PMID 31533062]; tamoxifen [PMID 19347870, 20005069]; tanespimycin [PMID 16061882, 17010675, 22810956, 31370342]; taurocholic acid [PMID 26518876]; tephrosin [PMID 20056314]; teriflunomide [PMID 30364229]; tert-butyl hydroperoxide [PMID 35690295]; testosterone [PMID 21592394, 21669218]; tetrathiomolybdate(2-) [PMID 18480265, 37290678]; thiosemicarbazone [PMID 20931265]; topotecan [PMID 15923621]; trans-piceid [PMID 21967610]; trichostatin A [PMID 24935251, 26272509, 27188386].
EGFR is affected by triphenyl phosphate [PMID 35776891]; troglitazone [PMID 32822399]; tyrphostin AG 1478 [PMID 9710602, 12154034, 12794006, 14569062, 15177934, 15279711 and 43 more]; urethane [PMID 28818685]; ursodeoxycholic acid [PMID 14747693]; valproic acid [PMID 23179753, 24383497, 24935251, 26272509, 27188386, 28001369 and 1 more]; vanadyl sulfate [PMID 10564177, 11943669]; vandetanib [PMID 15596048, 15604279, 16940797, 17431108, 21350000]; veliparib [PMID 21719137]; volatile organic compound [PMID 32699268]; vorinostat [PMID 20531243]; wortmannin [PMID 15177934, 25856345, 36190352]; zinc dichloride [PMID 21540303]; zinc sulfate [PMID 10564177, 11943669, 16410015, 19946718].
EGFR is in a complex with ANXA1; AR; ARAF; CD151; CREBBP; EGF; ERBB2 [PMID 10805725]; ESR2; G3BP1; GPER1; GRB2 [PMID 15782196]; HRAS; IGF1R; MAPK12; NCOA1; PTPN3; SQSTM1; SRC [PMID 27495374]; STAT3.